Meloxicam
Homo sapiens, Comparative Toxicogenomics Database, MeSH D000077239

Meloxicam results in increased expression of protein:
- BAX (PMID 19709125)
- PTGS2 (PMID 18202791)

Meloxicam results in increased activity of protein:
- CASP3 (PMID 19709125)
- CASP9 (PMID 35920412)

Meloxicam results in decreased activity of protein:
- PTGS2 (PMID 17164136)
- SCN5A (PMID 33617802)

Meloxicam results in decreased expression of protein:
- PCNA (PMID 19709125)

Meloxicam affects the expression of protein:
- SELL (PMID 12147693)

Interactions in context:
- Meloxicam inhibits the reaction [Doxorubicin results in increased activity of ABCB1 protein] (PMID 15501994)
- Meloxicam inhibits the reaction [Doxorubicin results in increased expression of ABCB1 protein] (PMID 15501994)
- ABCC4 protein binds to Meloxicam (PMID 17939016)
- [Meloxicam co-treated with Cilostazol] results in decreased expression of ABL1 protein (PMID 35920412)
- [Meloxicam co-treated with Cilostazol] results in decreased phosphorylation of AKT1 protein (PMID 35920412)
- [Cilostazol co-treated with Meloxicam] results in increased expression of BAX mRNA (PMID 35920412)
- [Meloxicam co-treated with Cilostazol] results in increased activity of CASP3 protein (PMID 35920412)
- [Meloxicam co-treated with Cilostazol] results in increased activity of CASP9 protein (PMID 35920412)
- Meloxicam affects the expression of and affects the activity of CAT protein (PMID 38036073)
- CYP1A2 protein results in increased metabolism of and results in increased susceptibility to Meloxicam (PMID 33253783)
- [CYP1A2 protein results in increased metabolism of and results in increased susceptibility to Meloxicam] which results in increased chemical synthesis of Pyruvaldehyde (PMID 33253783)
- Meloxicam inhibits the reaction [Paraquat results in decreased expression of GCLC protein] (PMID 20851755)
- Meloxicam affects the expression of and affects the activity of GPX1 protein (PMID 38036073)
- Meloxicam inhibits the reaction [HMGB1 protein results in increased expression of PTGS2 protein] (PMID 34755645)
- Meloxicam inhibits the reaction [HMGB1 protein results in increased phosphorylation of MAPK1 protein] (PMID 34755645)
- Meloxicam inhibits the reaction [HMGB1 protein results in increased phosphorylation of MAPK3 protein] (PMID 34755645)
- Meloxicam inhibits the reaction [HMGB1 protein results in increased phosphorylation of NFKBIA protein] (PMID 34755645)
- [Meloxicam co-treated with Cilostazol] results in decreased expression of MYC protein (PMID 35920412)
- Meloxicam inhibits the reaction [Paraquat results in decreased expression of NFE2L2 protein] (PMID 20851755)
- Meloxicam inhibits the reaction [Paraquat promotes the reaction [Quinones binds to PARK7 protein]] (PMID 20851755)
- [Meloxicam co-treated with Cilostazol] results in increased expression of and results in increased phosphorylation of PRKAA1 protein (PMID 35920412)
- [Meloxicam results in decreased activity of PTGS2 protein] which results in decreased abundance of Dinoprostone (PMID 12417326)
- [Meloxicam results in decreased activity of PTGS2 protein] which results in decreased susceptibility to Chlorpyrifos (PMID 23416140)
- Meloxicam affects the expression of and affects the activity of SOD1 protein (PMID 38036073)
- Meloxicam affects the expression of and affects the activity of SOD2 protein (PMID 38036073)

Effects on cell and tissue processes:
- [Cilostazol co-treated with Meloxicam] results in increased apoptotic process, in K562 Cells (PMID 35920412)
- [Meloxicam co-treated with SERPINA4 protein] results in increased apoptotic process, in Liver, Cell Line, Tumor (PMID 19709125)
- Meloxicam results in increased apoptotic process, in Liver, Cell Line, Tumor (PMID 19709125)
- Meloxicam results in increased apoptotic process, in K562 Cells (PMID 35920412)
- [Meloxicam co-treated with SERPINA4 protein] results in decreased cell population proliferation, in Liver, Cell Line, Tumor (PMID 19709125)
- Meloxicam results in decreased cell population proliferation, in Liver, Cell Line, Tumor (PMID 19709125)
- [CYP2C9 protein results in increased cellular detoxification] which results in increased hydroxylation of and results in decreased susceptibility to Meloxicam, in Sf9 Cells (PMID 33253783)
- [CYP3A4 protein results in increased cellular detoxification] which results in increased hydroxylation of and results in decreased susceptibility to Meloxicam, in Sf9 Cells (PMID 33253783)
- [Meloxicam co-treated with Cilostazol] results in decreased negative regulation of cell cycle G1/S phase transition, in K562 Cells (PMID 35920412)
- Meloxicam results in increased negative regulation of cell population proliferation, in A549 Cells (PMID 33785417)
- Meloxicam results in increased negative regulation of cell population proliferation, in Bronchi, Neuroendocrine Cells, Cell Line, Tumor (PMID 33785417)
- [Meloxicam results in decreased activity of PTGS2 protein] inhibits the reaction [Chlorpyrifos affects positive regulation of cell death], in Cell Line, Tumor (PMID 23416140)
- [1-aminobenzotriazole results in decreased xenobiotic metabolic process] which results in decreased metabolism of Meloxicam, in Sf9 Cells (PMID 33253783)
- [[1-aminobenzotriazole results in decreased xenobiotic metabolic process] which results in decreased metabolism of Meloxicam] which results in decreased chemical synthesis of Pyruvaldehyde, in Sf9 Cells (PMID 33253783)
- [Fomepizole results in decreased xenobiotic metabolic process] which results in decreased metabolism of Meloxicam, in Sf9 Cells (PMID 33253783)
- [[Fomepizole results in decreased xenobiotic metabolic process] which results in decreased metabolism of Meloxicam] which results in decreased chemical synthesis of Pyruvaldehyde, in Sf9 Cells (PMID 33253783)
- [Tranylcypromine results in decreased xenobiotic metabolic process] which results in decreased metabolism of Meloxicam, in Sf9 Cells (PMID 33253783)
- [[Tranylcypromine results in decreased xenobiotic metabolic process] which results in decreased metabolism of Meloxicam] which results in decreased chemical synthesis of Pyruvaldehyde, in Sf9 Cells (PMID 33253783)
